Data on one enzyme class from the literature (BRENDA) (part 4 of 11)
Reaction: isocitrate + NADP+ = 2-oxoglutarate + CO2 + NADPH + H+
Variants in Sus scrofa: N97D (site-directed mutagenesis, highly decreased Vmax compared to the wild-type enzyme) [Kim 2005]; S95A (site-directed mutagenesis, decreased Vmax, and increased Km for isocitrate and Mn2+ compared to the wild-type enzyme) [Kim 2005]; S95D (site-directed mutagenesis, highly decreased Vmax compared to the wild-type enzyme) [Kim 2005]; T78A (site-directed mutagenesis, decreased Vmax, and increased Km for isocitrate and Mn2+ compared to the wild-type enzyme) [Kim 2005]; T78D (site-directed mutagenesis, decreased Vmax compared to the wild-type enzyme) [Kim 2005]; D375N (15fold increase in KM-value for NADP+, marked decrease of Vmax-value) [Lee 2006]; K260Q (28fold increase in KM-value for NADP+, marked decrease of Vmax-value) [Lee 2006]; K374Q (little change in kinetic parameters) [Lee 2006]; T373A (reduction of Vmax-value to 1% of wild-type) [Lee 2006]; T373S (little change in kinetic parameters) [Lee 2006]; T373V (reduction of Vmax-value to 20% of wild-type) [Lee 2006]; N328D (36% decrease in vmax-value compared to wild-type) [Huang 2005]; N328S (slight decrease in vmax-value compared to wild-type) [Huang 2005]; R83K (slight decrease in vmax-value compared to wild-type) [Huang 2005]; R83Q (slight decrease in vmax-value compared to wild-type) [Huang 2005]; T311A (slight decrease in vmax-value compared to wild-type) [Huang 2005]; T311N (vmax-value is less than 1% of the value of wild-type) [Huang 2005]; T311S (large increase in vmax-value compared to wild-type) [Huang 2005]; R132X (mutation of an arginine residue in pig mitochondrial IDH2 equivalent to R132 in human IDH1 causes a dramatic increase in Km for isocitrate by a factor of 165, with minimal effect on Vmax) [Zhao 2009]
Subunits in Sus scrofa: dimer (residues Arg314, Tyr316, Lys321, and Arg323 are not involved in subunit interaction) [Lee 2002]; dimer (2 * 46600, recombinant thrombin cleaved wild-type and mutant enzymes, SDS-PAGE) [Huang 2002]; dimer (2 * 47000, SDS-PAGE) [Ceccarelli 2002]; dimer (2 * 43000, recombinant wild-type and mutant enzymes, SDS-PAGE) [Kim 2003]; dimer (wild-type and mutant enzymes, circular dichroism and native PAGE) [Kim 2005]; dimer [Zhao 2009]; x * 45000, SDS-PAGE [Katoh 2018]
Molecular weight in Sus scrofa: 61000-64000 Da (ultracentrifugation) [Plaut 1963]; 68000 Da (gel filtration) [Curry 1976]; 82000 Da (recombinant mutant Y316F, dynamic light scattering) [Lee 2002]; 86000 Da (recombinant wild-type enzyme, dynamic light scattering) [Lee 2002]; 87000 Da (recombinant mutants K321Q and R314Q, dynamic light scattering) [Lee 2002]; 97900 Da (recombinant mutant Y316L, native PAGE at pH 5.5) [Lee 2002]; 99800 Da (recombinant wild-type enzyme, native PAGE at pH 5.5) [Lee 2002]; 46600 Da (2 * 46600, recombinant thrombin cleaved wild-type and mutant enzymes, SDS-PAGE) [Huang 2002]; 90000 Da (recombinant maltose binding fusion proteins, wild-type and mutant enzymes, gel filtration) [Huang 2002]; 47000 Da (2 * 47000, SDS-PAGE) [Ceccarelli 2002]; 43000 Da (2 * 43000, recombinant wild-type and mutant enzymes, SDS-PAGE) [Kim 2003]; 92000 Da (recombinant wild-type and mutant enzymes, native PAGE) [Kim 2003]; 87000 Da (recombinant mutant N97A, native PAGE) [Kim 2005]; 94000 Da (recombinant mutant T78A, native PAGE) [Kim 2005]; 97000 Da (recombinant mutant N97D, native PAGE) [Kim 2005]; 98000 Da (recombinant mutant T78D, native PAGE) [Kim 2005]; 101000 Da (recombinant mutant S95A, native PAGE) [Kim 2005]; 104000 Da (recombinant wild-type enzyme and mutant S95D, native PAGE) [Kim 2005]
pH optimum in Sus scrofa: 7.4 (assay at) [Lee 2002, Huang 2002, Kim 2003, Kim 2005]
pH range in Sus scrofa: 5.6-8.5 [Plaut 1963]; 5-8 [Huang 2002]; pH-profile, recombinant wild-type and mutant enzymes [Kim 2003]; 5-8 (pH-profile of wild-type and alanine-substituted mutant enzymes) [Kim 2005]
Temperature optimum in Sus scrofa: 25 °C (assay at) [Huang 2002, Kim 2005]; 25 °C (forward reaction, assay at) [Kim 2003]; 37 °C (reverse reaction, assay at) [Kim 2003]
Stability in Sus scrofa: instable in solutions of low ionic strength, stabilization by ammonium sulfate [Plaut 1963, Curry 1976]
Crystal structure in Sus scrofa: 20 mg/ml purified recombinant wild-type and selenomethionine enzyme, complexed with Mn2+ and isocitrate, 4°C, hanging drop vapour diffusion method, for the wild-type enzyme: 0.002 ml of enzyme solution containing 0.1 M triethanolamine chloride, pH 7.7, 0.15 M Na2SO4, 8 mM DL-isocitrate, 4 mM MnSO4, plus equal volume of 20% PEG 6000, 3% glycerol, against 0.75 ml reservoir solution containing 0.1 M triethanolamine chloride, pH 7.7, 0.15 M Na2SO4, 8 mM DL-isocitrate, 4 mM MnSO4, and 40% w/v xylitol, for the selenomethionine enzyme: 0.002 ml of enzyme solution containing 0.1 M triethanolamine chloride, pH 7.7, 0.15 M Na2SO4, 8 mM DL-isocitrate, plus equal volume of 18% PEG 6000, 3% glycerol, against 0.75 ml reservoir solution containing 0.1 M triethanolamine chloride, pH 7.7, 0.15 M Na2SO4, and 18% PEG 6000, 7-10 days, X-ray diffraction structure determination and analysis at 2.7 A resolution, modeling [Ceccarelli 2002]; in complex with Mn2+ and isocitrate [Huang 2005]
Cloning in Sus scrofa: expression of wild-type and mutant enzymes in Escherichia coli TB1 as maltose binding fusion proteins [Lee 2002]; expression of wild-type and mutant enzymes in Escherichia coli as maltose binding fusion proteins [Huang 2002]; expression in Escherichia coli as maltose binding fusion protein, wild-type and selenomethionine enzyme variants [Ceccarelli 2002]; expression of wild-type and mutant enzymes in Escherichia coli [Kim 2003]; expression of wild-type and mutant enzymes in Escherichia coli as maltose-binding fusion proteins [Kim 2005]; expressed in Escherichia coli DH5alpha cells [Katoh 2018]
Purification in Sus scrofa: recombinant wild-type and mutant enzymes from Escherichia coli, to homogeneity by amylose affinity chromatography, thrombin digestion, and DEAE ion exchange chromatography [Lee 2002]; recombinant wild-type and mutant maltose binding fusion proteins from Escherichia coli by amylose affinity and size exclusion chromatography [Huang 2002]; recombinant enzyme variants fused to the maltose binding fusion protein, from Escherichia coli, to homogeneity by amylose affinity, and ion exchange chromatography [Ceccarelli 2002]; recombinant wild-type and mutant enzymes from Escherichia coli, to homogeneity [Kim 2003]; recombinant wild-type and mutant enzymes from Escherichia coli, cleavage of the fusion proteins by thrombin, to homogeneity by amylose affinity chromatography [Kim 2005]; glutathione-Sepharose column chromatography and DEAE-Sepharose chromatography [Katoh 2018]
Renaturation in Sus scrofa: overnight dialysis against guanidine-HCl, GDP buffer [Curry 1976]; oxidized glutathione leads to enzyme inactivation with simultaneous formation of a mixed disulfide between glutathione and the cysteine residues of enzyme. Enzymical reactivation by glutaredoxin2 in presence of reduced glutathione [Kil 2005]
Natural substrates and products in Mus musculus: isocitrate + NADP+ -> 2-oxoglutarate + CO2 + NADPH + H+ (cytosolic enzyme is critical in fat and cholesterol biosynthesis, enzyme content correlates with adipogenesis in wild-type adipocytes and in transgenic cells) [Koh 2004]; enzyme plays an important regulatory role in cellular defense against oxidative stress and in senescence [Kil 2006a]; NADP+-dependent isocitrate dehydrogenase plays an important protective role in apoptosis of HL-60 cells induced by singlet oxygen [Kim 2007]; IDPm expression in HepG2 cells regulates ethanol-induced toxicity [Yang 2009]; isocitrate + NADP+ <=> 2-oxoglutarate + CO2 + NADPH + H+ [Han 2017]; isocitrate + NADP+ -> 2-oxoglutarate + CO2 + NADPH + H+ [Kong 2018, Lee 2020, Cho 2018, Xu 2017]
Substrates and products in Mus musculus: threo-Ds-isocitrate + NADP+ -> 2-oxoglutarate + CO2 + NADPH [Koh 2004, Kim 2009]; isocitrate + NADP+ -> 2-oxoglutarate + CO2 + NADPH + H+ [Lu 2008, Park 2008, Yang 2009]
Cofactors in Mus musculus: NADP+ (essential) [Koh 2004]; NADP+ [Kim 2009, Yang 2009, Han 2017, Kong 2018, Lee 2020, Cho 2018, Xu 2017]; NADPH [Han 2017]
Metals and ions in Mus musculus: Mg2+ [Koh 2004]; Cd2+ (the enzyme activity is increased at a Cd2+ concentration below 0.1 mM) [Cho 2018]; Mg2+ (the maximum activity with Mg2+ is slightly lower than that with Cd2+) [Cho 2018]; Ca2+ does not activate Mg2+ [Cho 2018]; Mg2+ (1 mM used in assay conditions) [Xu 2017]
Activators (+) in Mus musculus: ADP [Koh 2004]; SIRT3 (under calorie restriction, mitochondrial deacetylase Sirt3 deacetylates and activates isoform IDH2) [Xu 2017]
Inhibitors (-) in Mus musculus: Cd2+ (coadministration with oxalomalate results in inhibition of enzyme and glutaredoxin and enhanced susceptibility to apoptosis) [Kil 2006b]; Oxalomalate (competitive, coadministration with CD2+ results in inhibition of enzyme and glutaredoxin and enhanced susceptibility to apoptosis) [Kil 2006b]; HOCl (i.e. hypochlorous acid) [Park 2008]; ischemia-reperfusion significantly reduces IDPc expression and activity [Kim 2009]; ischemia-reperfusion reduces IDH2 expression and activity in both Idh2+/+ and Idh2-/- kidneys [Han 2017]; Cd2+ (above 0.1 mM, the enzyme loses activity, and at 2 mM Cd2+ most of the activity has disappeared. Chelation of Cd2+ by dithiothreitol cannot recover the lost enzyme activity. Inactivation of the enzyme by Cd2+ is less effective when the enzyme is activated with Cd2+ than Mg2+, More than 50% of the activity of the enzyme activated with 0.05 mM Cd2+ remains in the presence of 1 mM GSH) [Cho 2018]; Mn2+ (the specific activity of purified enzyme is increased by Mn2+ in the micromolar range) [Cho 2018]
KM in Mus musculus: 0.0037 mM for NADP+ (pH 7.5, isoenzyme IDP2) [Lu 2008]; 0.0042 mM for isocitrate (pH 7.5, isoenzyme IDP2) [Lu 2008]; 0.0056 mM for NADP+ (pH 7.5, isoenzyme IDP1) [Lu 2008]; 0.0058 mM for isocitrate (pH 7.5, isoenzyme IDP1) [Lu 2008]; 0.0148 mM for NADP+ (mutant K256Q of isoform IDH2, at pH 7.4 and 25°C) [Xu 2017]; 0.0304 mM for isocitrate (mutant K256Q of isoform IDH2, at pH 7.4 and 25°C) [Xu 2017]; 0.0337 mM for NADP+ (wild type isoform IDH2, at pH 7.4 and 25°C) [Xu 2017]; 0.0544 mM for isocitrate (wild type isoform IDH2, at pH 7.4 and 25°C) [Xu 2017]; 0.0555 mM for isocitrate (mutant K413Q of isoform IDH2, at pH 7.4 and 25°C) [Xu 2017]; 0.1122 mM for NADP+ (mutant K413Q of isoform IDH2, at pH 7.4 and 25°C) [Xu 2017]
kcat in Mus musculus: 2.66 s-1 for isocitrate (mutant K256Q of isoform IDH2, at pH 7.4 and 25°C) [Xu 2017]; 3.13 s-1 for NADP+ (mutant K256Q of isoform IDH2, at pH 7.4 and 25°C) [Xu 2017]; 4.61 s-1 for isocitrate (mutant K413Q of isoform IDH2, at pH 7.4 and 25°C) [Xu 2017]; 5.6 s-1 for isocitrate (wild type isoform IDH2, at pH 7.4 and 25°C) [Xu 2017]; 6.36 s-1 for NADP+ (wild type isoform IDH2, at pH 7.4 and 25°C) [Xu 2017]; 7.69 s-1 for NADP+ (mutant K413Q of isoform IDH2, at pH 7.4 and 25°C) [Xu 2017]
kcat/KM in Mus musculus: 59 mM-1 s-1 for NADP+ (mutant K413Q of isoform IDH2, at pH 7.4 and 25°C) [Xu 2017]; 83 mM-1 s-1 for isocitrate (mutant K413Q of isoform IDH2, at pH 7.4 and 25°C) [Xu 2017]; 88 mM-1 s-1 for isocitrate (mutant K256Q of isoform IDH2, at pH 7.4 and 25°C) [Xu 2017]; 111 mM-1 s-1 for isocitrate (wild type isoform IDH2, at pH 7.4 and 25°C) [Xu 2017]; 186 mM-1 s-1 for NADP+ (wild type isoform IDH2, at pH 7.4 and 25°C) [Xu 2017]; 205 mM-1 s-1 for NADP+ (mutant K256Q of isoform IDH2, at pH 7.4 and 25°C) [Xu 2017]
Specific activity in Mus musculus: 18.6 µmol/min/mg (wild-type epidydymal fat pad) [Koh 2004]; 50 µmol/min/mg (transgenic mice epidydymal fat pad) [Koh 2004]; 77.4 µmol/min/mg (wild-type liver) [Koh 2004]; 108.2 µmol/min/mg (transgenic mice liver) [Koh 2004]
Function in Mus musculus: malfunction (mitochondrial NADP+-dependent isocitrate dehydrogenase deficiency exacerbates mitochondrial and cell damage after kidney ischemia-reperfusion injury, Idh2 gene deletion exacerbates ROS production and oxidative stress after ischemia-reperfusion, and causes I/R-induced mitochondrial dysfunction and morphologic fragmentation, resulting in severe apoptosis in kidney tubule cells, it impairs reduction of NADP+ and GSSG within mitochondria) [Han 2017]; physiological function (mitochondrial NADP+-dependent isocitrate dehydrogenase (IDH2) catalyzes the oxidative decarboxylation of isocitrate to 2-oxooglutarate, synthesizing NADPH, which is essential for mitochondrial redox balance) [Han 2017]; malfunction (enzyme deficiency increases cisplatin-induced oxidative damage in kidney tubule cells, inducing more severe nephrotoxicity) [Kong 2018]; physiological function (the enzyme is critical in the NADPH-associated mitochondrial antioxidant system and is involved in cisplatin nephrotoxicity. The mitochondrial enzyme-NADPH-glutathione antioxidant system is a target for the prevention of cisplatin-induced kidney cell death) [Kong 2018]; malfunction (enzyme knockout mice are more susceptible to high fat diet-induced obesity than wild type mice.Brown adipose tissue dysfunction in the enzyme knockout mice is due to mitochondrial dysfunction) [Lee 2020]
Expression in Mus musculus: down-regulated (ischemia-reperfusion reduces IDH2 expression and activity in both Idh2+/+ and Idh2-/- kidneys. IDH1 expression decreases 1 day after ischemia and then returns to around normal level by 16 days after ischemia) [Han 2017]
Localisation in Mus musculus: cytosol [Koh 2004, Kil 2006a, Kim 2007, Kim 2009, Cho 2018]; mitochondrion [Kil 2006a, Kil 2006b, Yang 2009, Han 2017, Kong 2018, Lee 2020, Xu 2017]; mitochondrion (isoenzyme IDP1) [Lu 2008]; the mouse isoenzyme IDP2 colocalizes in cytosol and peroxisomes when expressed in yeast [Lu 2008]
Source tissue in Mus musculus: adipocyte [Koh 2004, Lee 2020]; adipose tissue [Koh 2004]; epididymis (epididymal fat pad) [Koh 2004]; fat pad (epididymal fat pad, hepatic fat pad) [Koh 2004]; liver [Koh 2004]; heart [Kil 2006b]; liver (isoenzyme IDP1) [Lu 2008]; liver (isoenzyme IDP2) [Lu 2008]; kidney (IDPc expression and activity is highest in the cortex, modest in the outer medulla and lowest in the inner medulla, IDPc is also highly expressed in the mitochondrion-rich intercalatal cells of the collecting duct) [Kim 2009]; kidney [Han 2017, Kong 2018]; renal proximal tubule cell [Han 2017]; renal tubule [Kong 2018]; brown adipose tissue [Lee 2020]
Variants in Mus musculus: construction of transgenic mice by infection of fertilized eggs, enzyme overexpressing transgenic mice show increased triglyceride and cholesterol levels and develop fatty liver, hyperlipidemia, and obesity [Koh 2004]; Idh2 gene deletion, generation of Idh2-/- mice, phenotype,overview [Han 2017]; C245S (the activities of the mutant in the presence of Cd2+ are decreased as that of wild type enzyme) [Cho 2018]; C379S (the activity of the mutant in the absence of Cd2+ is similar to that of the wild type enzyme, but the decrease of activity in the presence of Cd2+ is much reduced) [Cho 2018]; K106Q (the activity of the mutant is about 118% of the wild type value) [Xu 2017]; K155Q (the activity of the mutant is about 110% of the wild type value) [Xu 2017]; K166Q (the activity of the mutant is about 80% of the wild type value) [Xu 2017]; K180Q (the activity of the mutant is about 60% of the wild type value) [Xu 2017]; K243Q (the activity of the mutant is about 90% of the wild type value) [Xu 2017]; K251Q (inactive) [Xu 2017]; K256Q (the activity of the mutant is about 40% of the wild type value) [Xu 2017]; K263Q (the activity of the mutant is about 80% of the wild type value) [Xu 2017]; K272Q (the activity of the mutant is about 65% of the wild type value) [Xu 2017]; K275Q (the activity of the mutant is about 85% of the wild type value) [Xu 2017]; K282Q (the activity of the mutant is about 105% of the wild type value) [Xu 2017]; K360Q (the mutant shows wild type activity) [Xu 2017]; K384Q (the activity of the mutant is about 90% of the wild type value) [Xu 2017]; K413Q (the activity of the mutant is about 20% of the wild type value) [Xu 2017]; K442Q (the activity of the mutant is about 90% of the wild type value) [Xu 2017]; K80Q (the activity of the mutant is about 105% of the wild type value) [Xu 2017]
Subunits in Mus musculus: x * 45000, SDS-PAGE [Kong 2018]
Molecular weight in Mus musculus: 47000 Da (SDS-PAGE) [Kim 2009]
pH optimum in Mus musculus: 7.2 (assay at) [Koh 2004]; 6.5-9 (more than 90% of optimal Vmax, isoenzyme IDP2) [Lu 2008]; 8.5 (isoenzyme IDP1) [Lu 2008]
pH range in Mus musculus: 6.5-9 (pH 6.5: about 60% of maximal activity, pH 9.0: about 70% of maximal activity, isoenzyme IDP1) [Lu 2008]
Temperature optimum in Mus musculus: 25 °C (assay at) [Koh 2004]
Crystal structure in Mus musculus: hanging drop vapor diffusion method, using 0.1 M sodium citrate, pH 5.5, 16% (w/v) PEG 4000, 20% (v/v) isopropanol [Cho 2018]; wild type and mutant enzyme K256Q, sitting drop vapor diffusion method, using 0.1 M sodium citrate tribasic dehydrate (pH 5.6), 11.5% (v/v) 2-propanol and 10.8% (w/v) PEG 4000 [Xu 2017]
Cloning in Mus musculus: expression of the cDNA in a construct of nucleotides 1-1714 with rat PEPCK promotor and the SV-40 polyadenylation signal, permanant expression in 3T3-L1 cells and in transgenic mice, the latter are constructed by infection of fertilized eggs [Koh 2004]; expression in Escherichia coli or Saccharomyces cerevisiae [Lu 2008]; expression of mouse isoenzyme IDP2 in Escherichia coli or Saccharomyces cerevisiae. Mouse enzyme can compensate for loss of yeast cytosolic IDP2 and of peroxisomal IDP3IDP3. Removal of the peroxisomal targeting signal of the mouse enzyme precludes both localization in peroxisomes and compensation for loss of yeast IDP3 [Lu 2008]; expressed in Hep-G2 cells [Yang 2009]; expressed in Escherichia coli BL21(DE3) cells [Cho 2018]; expressed in Escherichia coli KRX cells [Xu 2017]
Purification in Mus musculus: glutathione Sepharose column chromatography [Cho 2018]; Ni-NTA resin column chromatography and Resource S column chromatography [Xu 2017]
Natural substrates and products in Rattus norvegicus: isocitrate + NADP+ -> 2-oxoglutarate + NADPH + H+ + CO2 [Sechi 1994]; 86% of total activity in the cell, main factor for synthesis of 2-oxoglutarate. Enzyme and cytoplasmic aspartate aminotransferase are regulated oppositely and the catalytic activity of one enzyme can be stimulated concurrently with a decrease in the activity of the other [Rakhmanova 2006]; suppression of enzyme activity by small interfering RNA results in impairment of glucose-stimulated insulin secretion, attenuates glucose-induced increments in pyruvate cycling activity and in NADPH levels, and causes increases in lactate production [Ronnebaum 2006]; isocitrate + NADP+ -> 2-oxoglutarate + CO2 + NADPH + H+ (isocitrate dehydrogenase is an important NADPH-generating enzyme in the endoplasmic reticulum) [Margittai 2008]; isocitrate + NADP+ <=> 2-oxoglutarate + CO2 + NADPH + H+ [Lee 2014]
Substrates and products in Rattus norvegicus: isocitrate + NADP+ -> 2-oxoglutarate + CO2 + NADPH + H+ [Haraguchi 2003, Batinic-Haberle 2008]; D-isocitrate + NADP+ -> 2-oxoglutarate + CO2 + NADPH [Minich 2003]; DL-isocitrate + NADP+ -> 2-oxoglutarate + CO2 + NADPH [Popova 2006]; isocitrate + NADP+ <=> 2-oxoglutarate + CO2 + NADPH + H+ [Popova 2006]
Cofactors in Rattus norvegicus: NADP+ [Sechi 1994, Haraguchi 2003, Minich 2003, Batinic-Haberle 2008, Lee 2014]; NADPH [Lee 2014]
Metals and ions in Rattus norvegicus: Mg2+ (absolute requirement for divalent cations) [Sechi 1994]; Mn2+ [Minich 2003]; Mn2+ (KM-value for enzyme from normoxic heart, 0.42 mM, for enzyme from ischemic heart 0.15 mM) [Popova 2006]; Mn2+ (Km-value: 0.42 mM for enzyme from normoxic heart, 0.15 mM for enzyme from ischemic heart) [Popova 2006]
Inhibitors (-) in Rattus norvegicus: 2-oxoglutarate [Popova 2006]; citrate [Popova 2006]; Fe2+ (the inhibitory effect of the Fe2+ and H2O2 mixture associated with the generation of hydroxyl radicals is lower in enzyme from ischemic heart compared to enzyme from normoxic heart) [Popova 2006]; glutathione [Popova 2006]; H2O2 (the inhibitory effect of the Fe2+ and H2O2 mixture associated with the generation of hydroxyl radicals is lower in enzyme from ischemic heart compared to enzyme from normoxic heart) [Popova 2006]; desferroxamine [Batinic-Haberle 2008]; Diethylenetriaminepentaacetic acid [Batinic-Haberle 2008]; manganese(III) 5,10,15,20-tetrakis(N-methylpyridinium-2-yl)porphyrin (a superoxide dismutase mimic) [Batinic-Haberle 2008]
Ki in Rattus norvegicus: 0.05 mM for Fe2+ (enzyme from ischemic heart, pH 7.8, 25°C) [Popova 2006]; 0.05 mM for Fe2+ (enzyme from normoxic heart, pH 7.8, 25°C) [Popova 2006]; 0.05 mM for Fe2+ (pH 7.8, 25°C, enzyme from normoxic heart) [Popova 2006]; 0.05 mM for Fe2+ (pH 7.8, 25°C,enzyme from ischemic heart) [Popova 2006]; 0.08 mM for 2-oxoglutarate (enzyme from normoxic heart, pH 7.8, 25°C) [Popova 2006]; 0.08 mM for 2-oxoglutarate (pH 7.8, 25°C,enzyme from normoxic heart) [Popova 2006]; 0.15 mM for glutathione (enzyme from normoxic heart, pH 7.8, 25°C) [Popova 2006]; 0.15 mM for glutathione (pH 7.8, 25°C, enzyme from normoxic heart) [Popova 2006]; 0.159 mM for citrate (enzyme from normoxic heart, pH 7.8, 25°C) [Popova 2006]; 0.159 mM for citrate (pH 7.8, 25°C, enzyme from normoxic heart) [Popova 2006]; 0.25 mM for 2-oxoglutarate (enzyme from ischemic heart, pH 7.8, 25°C) [Popova 2006]; 0.25 mM for 2-oxoglutarate (pH 7.8, 25°C,enzyme from ischemic heart) [Popova 2006]; 0.28 mM for citrate (enzyme from ischemic heart, pH 7.8, 25°C) [Popova 2006]; 0.28 mM for citrate (pH 7.8, 25°C,enzyme from ischemic heart) [Popova 2006]; 0.45 mM for H2O2 (enzyme from normoxic heart, pH 7.8, 25°C) [Popova 2006]; 0.45 mM for H2O2 (pH 7.8, 25°C, enzyme from normoxic heart) [Popova 2006]; 1.63 mM for H2O2 (enzyme from ischemic heart, pH 7.8, 25°C) [Popova 2006]; 1.63 mM for H2O2 (pH 7.8, 25°C,enzyme from ischemic heart) [Popova 2006]
KM in Rattus norvegicus: 0.017 mM for DL-isocitrate (enzyme from ischemic heart, pH 7.8, 25°C) [Popova 2006]; 0.017 mM for isocitrate (pH 7.8, 25°C, enzyme from ischemic heart) [Popova 2006]; 0.045 mM for DL-isocitrate (enzyme from normoxic heart, pH 7.8, 25°C) [Popova 2006]; 0.045 mM for isocitrate (pH 7.8, 25°C, enzyme from normoxic heart) [Popova 2006]; 0.046 mM for NADP+ (enzyme from ischemic heart, pH 7.8, 25°C) [Popova 2006]; 0.046 mM for NADP+ (enzyme from normoxic heart, pH 7.8, 25°C) [Popova 2006]; 0.046 mM for NADP+ (pH 7.8, 25°C, enzyme from ischemic heart) [Popova 2006]; 0.046 mM for NADP+ (pH 7.8, 25°C, enzyme from normoxic heart) [Popova 2006]
Specific activity in Rattus norvegicus: 3-8 µmol/min/mg [Popova 2006]
Function in Rattus norvegicus: malfunction (transfection of H9c2 clonal myoblastic cells with small interfering RNA (siRNA) specific for IDPm markedly attenuates IDPm expression and substantially induces apoptosis, senescence, and hypertrophy as indicated by increased atrial natriuretic peptide gene expression, a marker of cardiomyocyte hypertrophy, and a larger cell size. Knockdown of IDPm expression results in the modulation of cellular and mitochondrial redox status, mitochondrial function, and cellular oxidative damage. The suppression of IDP expression by siRNA induces apoptosis and hypertrophy of cultured cardiomyocytes through the disruption of cellular redox balance. IDPm knockdown alters cellular redox status and induces oxidative damage. Apoptosis induced by IDPm knockdown is ROS-mediated. Substantially increased desmin and vimentin abundance is observed in IDPm siRNA-transfected H9c2 cells compared to the control cells. Mitochondrial fission and fusion involve enzymatic reactions mediated by large dynamin-associated GTPases. IDPm knockdown induces mitochondrial damage by altering the redox status) [Lee 2014]; physiological function (mitochondrial NADP+s-dependent isocitrate dehydrogenase (IDPm) functions as an antioxidant and antiapoptotic protein by supplying NADPH to antioxidant systems) [Lee 2014]
Localisation in Rattus norvegicus: cytosol [Sechi 1994, Popova 2006]; cytosol (isozyme ICD2) [Haraguchi 2003]; mitochondrion (isozyme ICD1, mainly) [Haraguchi 2003]; immunohistochemical determination of the subcellular distribution of isozyme ICD1 in different tissues, overview [Haraguchi 2003]; nucleus (isozyme ICD1, minor appearance) [Haraguchi 2003]; peroxisome (isoyzme ICD2) [Haraguchi 2003]; cytosol (isozyme cICDH) [Minich 2003]; mitochondrion (isozyme mICDH) [Minich 2003]; subcellular RT-PCR and immunohistochemical analysis of brain cells, overview [Minich 2003]; cytoplasm (86% of total activity in the cell, main factor for synthesis of 2-oxoglutarate. Enzyme and cytoplasmic aspartate aminotransferase are regulated oppositely and the catalytic activity of one enzyme can be stimulated concurrently with a decrease in the activity of the other) [Rakhmanova 2006]; cytosol (increase in enzyme activity during ischemia) [Popova 2006]; mitochondrion [Popova 2006, Lee 2014]; mitochondrion (increase in enzyme activity during ischemia, enzyme from ischemic heart mitochondria demonstrates higher activation energy and lower thermal stability and differs in KM-value and regulation) [Popova 2006]; endoplasmic reticulum (lumen) [Margittai 2008]
Source tissue in Rattus norvegicus: ovary [Sechi 1994]; brown adipose tissue [Haraguchi 2003]; heart [Haraguchi 2003, Batinic-Haberle 2008, Lee 2014]; kidney [Haraguchi 2003]; liver (low level) [Haraguchi 2003]; isozyme tissue distribution of isozyme ICD1, overview [Haraguchi 2003]; astrocyte [Minich 2003]; brain [Minich 2003]; cell culture [Minich 2003]; microglia [Minich 2003]; RT-PCR and immunohistochemical analysis of brain cells, overview [Minich 2003]; neuron [Minich 2003]; oligodendrocyte [Minich 2003]; liver [Rakhmanova 2006]; INS-1 cell (pancreatic islet beta-cell, suppression of enzyme activity by small interfering RNA results in impairment of glucose-stimulated insulin secretion, attenuates glucose-induced increments in pyruvate cycling activity and in NADPH levels, and causes increases in lactate production) [Ronnebaum 2006]; heart (regulation of enzyme during heart ischemia. Ischemia results in increase in enzyme activity, enzyme from ischemic heart mitochondria demonstrates higher activation energy and lower thermal stability and differs in KM-value and regulation) [Popova 2006]; heart (increase of enzyme activity in the cytosol and mitochondria of ischemic heart) [Popova 2006]; H9c2 cell [Lee 2014]; myoblast [Lee 2014]
Variants in Rattus norvegicus: knockdown of IDPm by siRNA in H9c2 cells, the suppression of IDPm expression by siRNA induces apoptosis and hypertrophy of cultured cardiomyocytes through the disruption of cellular redox balance, phenotype, overview [Lee 2014]
Subunits in Rattus norvegicus: x * 45000, isozyme ICD1, SDS-PAGE [Haraguchi 2003]; x * 47000, approximately, cytosolic and mitochondrial isozymes, SDS-PAGE [Minich 2003]
Molecular weight in Rattus norvegicus: 45000 Da (x * 45000, isozyme ICD1, SDS-PAGE) [Haraguchi 2003]; 47000 Da (x * 47000, approximately, cytosolic and mitochondrial isozymes, SDS-PAGE) [Minich 2003]
pH optimum in Rattus norvegicus: 7.3 (assay at) [Minich 2003]
Temperature optimum in Rattus norvegicus: 22 °C (assay at room temperature) [Minich 2003]; 40 °C (enzyme from ischemic heart) [Popova 2006]; 50 °C (enzyme from normoxic heart) [Popova 2006]
Temperature range in Rattus norvegicus: 25-50 °C (25°C: about 50% of maximal activity, 50°C: about 70% of maximal activity, enzyme from ischemic heart) [Popova 2006]; 35-70 °C (35°C: about 45% of maximal activity, 70°C: about 60% of maximal activity, enzyme from normoxic heart) [Popova 2006]
Cloning in Rattus norvegicus: gene of mitochondrial isozyme, DNA and amino acid sequence determination and analysis, subcellular RT-PCR analysis of brain cells [Minich 2003]
Purification in Rattus norvegicus: partially, isozyme ICD1 [Haraguchi 2003]; native isozymes, partially [Minich 2003]; NADP-isocitrate dehydrogenase from the normoxic and ischemic rat myocardium [Popova 2006]

Enzyme: EC 1.1.1.42: isocitrate dehydrogenase (NADP+).
Names used in Sus scrofa: NADP-dependent isocitrate dehydrogenase [Lee 2002, Huang 2002, Kim 2003, Kim 2005]; NADP+-dependent isocitrate dehydrogenase [Ceccarelli 2002, Katoh 2018]; NADP-IDH [Ceccarelli 2002]; IDH2 [Zhao 2009]; isocitrate dehydrogenase [Zhao 2009]; IDPc [Katoh 2018]
Protein in Mus musculus: 26-weeks-old male mice [Koh 2004]; both mitochondrial and cytosolic isoform, expression in human fibroblast. Inverse relationship between the amount of enzyme expressed in target cells and their susceptibility to senescence as shown by changes in replicative potential, cell cycle, expression of p21 and p53. Lipid peroxidation, oxidative DNA damage, and intracellular peroxide generation is higher and cellular redox status shifts to a prooxidant condition in cells expressing low levels of enzyme [Kil 2006a]; studied in [Kil 2006b, Kim 2009, Yang 2009]; Idh1 (O88844), Idh2 (P54071) [Lu 2008]; Idh1 (O88844) [Park 2008, Cho 2018]; HL-60 cell lines with stable transfections with the cDNA for mouse IDPc [Kim 2007]; Idh2 (P54071) [Han 2017, Kong 2018, Lee 2020, Xu 2017]
Names used in Mus musculus: IDPc [Koh 2004, Kim 2007, Kim 2009]; NADP+-dependent isocitrate dehydrogenase [Koh 2004, Park 2008, Kim 2007, Han 2017, Kong 2018, Cho 2018]; IDPm [Kil 2006a, Park 2008, Yang 2009]; IDP1 [Lu 2008]; IDP2 [Lu 2008]; NADP+-specific isocitrate dehydrogenase [Lu 2008]; cytosolic NADP+-dependent isocitrate dehydrogenase [Kim 2009]; ICDH [Yang 2009]; mitochondrial NADP+-dependent isocitrate dehydrogenase [Yang 2009]; IDH2 [Han 2017, Kong 2018, Lee 2020, Xu 2017]; isocitrate dehydrogenase 2 [Lee 2020, Xu 2017]; IDH [Cho 2018]; NADP+-dependent IDH [Xu 2017]
Protein in Rattus norvegicus: studied in [Sechi 1994, Rakhmanova 2006, Margittai 2008, Batinic-Haberle 2008]; male Wistar rats, 2 isozymes, ICD1 and ICD2 [Haraguchi 2003]; Idh1 (P41562) (cytosolic isozyme; 1 cytosolic and 1 mitochondrial isozyme) [Minich 2003]; Idh1 (P41562) [Ronnebaum 2006]; Idh2 (P56574) (Idh2 (P56574): albino) [Popova 2006]; Idh2 (P56574) [Lee 2014]

References:
[Plaut 1963] Plaut, G.W.E. Isocitrate dehydrogenase (1963), The Enzymes, 2nd Ed. (Boyer, P. D. , Lardy, H. , Myrbäck, K. , eds. ), 7, 105-126.
[Curry 1976] Curry, R.A.; Ting, I.P. Purification, properties, and kinetic observations on the isoenzymes of NADP isocitrate dehydrogenase of maize (1976), Arch. Biochem. Biophys., 176, 501-509.
[Sechi 1994] Sechi, S.; Parmalee, D.; Roller, P.P.; Jennings, G.T. Structural characterization of cytosolic NADP(+)-dependent isocitrate dehydrogenase from rat ovary (1994), Enzyme Protein, 48, 27-36.
[Lee 2002] Lee, P.; Colman, R.F. Implication by site-directed mutagenesis of Arg314 and Tyr316 in the coenzyme site of pig mitochondrial NADP-dependent isocitrate dehydrogenase (2002), Arch. Biochem. Biophys., 401, 81-90.
[Huang 2002] Huang, Y.C.; Colman, R.F. Evaluation by mutagenesis of the roles of His309, His315, and His319 in the coenzyme site of pig heart NADP-dependent isocitrate dehydrogenase (2002), Biochemistry, 41, 5637-5643.
[Ceccarelli 2002] Ceccarelli, C.; Grodsky, N.B.; Ariyaratne, N.; Colman, R.F.; Bahnson, B.J. Crystal structure of porcine mitochondrial NADP+-dependent isocitrate dehydrogenase complexed with Mn2+ and isocitrate. Insights into the enzyme mechanism (2002), J. Biol. Chem., 277, 43454-43462.
[Kim 2003] Kim, T.K.; Lee, P.; Colman, R.F. Critical role of Lys212 and Tyr140 in porcine NADP-dependent isocitrate dehydrogenase (2003), J. Biol. Chem., 278, 49323-49331.
[Koh 2004] Koh, H.J.; Lee, S.M.; Son, B.G.; Lee, S.H.; Ryoo, Z.Y.; Chang, K.T.; Park, J.W.; Park, D.C.; Song, B.J.; Veech, R.L.; Song, H.; Huh, T.L. Cytosolic NADP+-dependent isocitrate dehydrogenase plays a key role in lipid metabolism (2004), J. Biol. Chem., 279, 39968-39974.
[Haraguchi 2003] Haraguchi, C.M.; Mabuchi, T.; Yokota, S. Localization of a mitochondrial type of NADP-dependent isocitrate dehydrogenase in kidney and heart of rat: an immunocytochemical and biochemical study (2003), J. Histochem. Cytochem., 51, 215-226.
[Minich 2003] Minich, T.; Yokota, S.; Dringen, R. Cytosolic and mitochondrial isoforms of NADP+-dependent isocitrate dehydrogenases are expressed in cultured rat neurons, astrocytes, oligodendrocytes and microglial cells (2003), J. Neurochem., 86, 605-614.
[Kim 2005] Kim, T.K.; Colman, R.F. Ser95, Asn97, and Thr78 are important for the catalytic function of porcine NADP-dependent isocitrate dehydrogenase (2005), Protein Sci., 14, 140-147.
[Lee 2006] Lee, P.; Colman, R.F. Thr373, Asp375, and Lys260 are in the coenzyme site of porcine NADP-dependent isocitrate dehydrogenase (2006), Arch. Biochem. Biophys., 450, 183-190.
[Rakhmanova 2006] Rakhmanova, T.I.; Popova, T.N. Regulation of 2-oxoglutarate metabolism in rat liver by NADP-isocitrate dehydrogenase and aspartate aminotransferase (2006), Biochemistry (Moscow), 71, 211-217.
[Kil 2006a] Kil, I.S.; Huh, T.L.; Lee, Y.S.; Lee, Y.M.; Park, J.W. Regulation of replicative senescence by NADP+ -dependent isocitrate dehydrogenase (2006), Free Radic. Biol. Med., 40, 110-119.
[Kil 2005] Kil, I.S.; Park, J.W. Regulation of mitochondrial NADP+-dependent isocitrate dehydrogenase activity by glutathionylation (2005), J. Biol. Chem., 280, 10846-10854.
[Huang 2005] Huang, Y.C.; Colman, R.F. Location of the coenzyme binding site in the porcine mitochondrial NADP-dependent isocitrate dehydrogenase (2005), J. Biol. Chem., 280, 30349-30353.
[Ronnebaum 2006] Ronnebaum, S.M.; Ilkayeva, O.; Burgess, S.C.; Joseph, J.W.; Lu, D.; Stevens, R.D.; Becker, T.C.; Sherry, A.D.; Newgard, C.B.; Jensen, M.V. A pyruvate cycling pathway involving cytosolic NADP-dependent isocitrate dehydrogenase regulates glucose-stimulated insulin secretion (2006), J. Biol. Chem., 281, 30593-30602.
[Popova 2006] Popova, T.; Carvalho, M.A.; Matasova, L.; Medvedeva, L. Regulation of mitochondrial NADP-isocitrate dehydrogenase in rat heart during ischemia (2006), Mol. Cell. Biochem., 294, 97-105.
[Kil 2006b] Kil, I.S.; Shin, S.W.; Yeo, H.S.; Lee, Y.S.; Park, J.W. Mitochondrial NADP+-dependent isocitrate dehydrogenase protects cadmium-induced apoptosis (2006), Mol. Pharmacol., 70, 1053-1061.
[Margittai 2008] Margittai, E.; Banhegyi, G. Isocitrate dehydrogenase: A NADPH-generating enzyme in the lumen of the endoplasmic reticulum (2008), Arch. Biochem. Biophys., 471, 184-190.
[Lu 2008] Lu, Q.; Minard, K.I.; McAlister-Henn, L. Dual compartmental localization and function of mammalian NADP+-specific isocitrate dehydrogenase in yeast (2008), Arch. Biochem. Biophys., 472, 17-25.
[Park 2008] Park, S.Y.; Lee, S.M.; Shin, S.W.; Park, J.W. Inactivation of mitochondrial NADP+-dependent isocitrate dehydrogenase by hypochlorous acid (2008), Free Radic. Res., 42, 467-473.
[Kim 2007] Kim, S.Y.; Lee, S.M.; Tak, J.K.; Choi, K.S.; Kwon, T.K.; Park, J.W. Regulation of singlet oxygen-induced apoptosis by cytosolic NADP+-dependent isocitrate dehydrogenase (2007), Mol. Cell. Biochem., 302, 27-34.
[Kim 2009] Kim, J.; Kim, K.Y.; Jang, H.S.; Yoshida, T.; Tsuchiya, K.; Nitta, K.; Park, J.W.; Bonventre, J.V.; Park, K.M. Role of cytosolic NADP+-dependent isocitrate dehydrogenase in ischemia-reperfusion injury in mouse kidney (2009), Am. J. Physiol. Renal Physiol., 296, F622-F633.
[Yang 2009] Yang, E.S.; Park, J.W. Regulation of ethanol-induced toxicity by mitochondrial NADP+-dependent isocitrate dehydrogenase (2009), Biochimie, 91, 1020-1028.
[Batinic-Haberle 2008] Batinic-Haberle, I.; Benov, L.T. An SOD mimic protects NADP+-dependent isocitrate dehydrogenase against oxidative inactivation (2008), Free Radic. Res., 42, 618-624.
[Zhao 2009] Zhao, S.; Lin, Y.; Xu, W.; Jiang, W.; Zha, Z.; Wang, P.; Yu, W.; Li, Z.; Gong, L.; Peng, Y.; Ding, J.; Lei, Q.; Guan, K.L.; Xiong, Y. Glioma-derived mutations in IDH1 dominantly inhibit IDH1 catalytic activity and induce HIF-1alpha (2009), Science, 324, 261-265.
[Lee 2014] Lee, J.H.; Park, J.W. Attenuated mitochondrial NADP+-dependent isocitrate dehydrogenase activity induces apoptosis and hypertrophy of H9c2 cardiomyocytes (2014), Biochimie, 99, 110-118.
[Han 2017] Han, S.J.; Jang, H.S.; Noh, M.R.; Kim, J.; Kong, M.J.; Kim, J.I.; Park, J.W.; Park, K.M. Mitochondrial NADP+-dependent isocitrate dehydrogenase deficiency exacerbates mitochondrial and cell damage after kidney ischemia-reperfusion injury (2017), J. Am. Soc. Nephrol., 28, 1200-1215.
[Katoh 2018] Katoh, Y.; Tamba, M.; Matsuda, M.; Kikuchi, K.; Okamura, N. Decrease in the cytosolic NADP+-dependent isocitrate dehydrogenase activity through porcine sperm capacitation (2018), Biochem. Biophys. Res. Commun., 497, 374-380 .
[Kong 2018] Kong, M.J.; Han, S.J.; Kim, J.I.; Park, J.W.; Park, K.M. Mitochondrial NADP+-dependent isocitrate dehydrogenase deficiency increases cisplatin-induced oxidative damage in the kidney tubule cells (2018), Cell Death Dis., 9, 488 .
[Lee 2020] Lee, J.H.; Go, Y.; Kim, D.Y.; Lee, S.H.; Kim, O.H.; Jeon, Y.H.; Kwon, T.K.; Bae, J.H.; Song, D.K.; Rhyu, I.J.; Lee, I.K.; Shong, M.; Oh, B.C.; Petucci, C.; Park, J.W.; Osborne, T.F.; Im, S.S. Isocitrate dehydrogenase 2 protects mice from high-fat diet-induced metabolic stress by limiting oxidative damage to the mitochondria from brown adipose tissue (2020), Exp. Mol. Med., 52, 238-252 .
[Cho 2018] Cho, H.J.; Cho, H.Y.; Park, J.W.; Kwon, O.S.; Lee, H.S.; Huh, T.L.; Kang, B.S. NADP+-dependent cytosolic isocitrate dehydrogenase provides NADPH in the presence of cadmium due to the moderate chelating effect of glutathione (2018), J. Biol. Inorg. Chem., 23, 849-860 .
[Xu 2017] Xu, Y.; Liu, L.; Nakamura, A.; Someya, S.; Miyakawa, T.; Tanokura, M. Studies on the regulatory mechanism of isocitrate dehydrogenase 2 using acetylation mimics (2017), Sci. Rep., 7, 9785 .